Pentose-Phosphate Shunt in an organism that the file does not name
Subsystem of OptFlux repository model iMA871, a genome-scale metabolic model of an organism that the file does not name. It holds 8 reactions and 9 genes.

reaction | equation | compartment | EC | gene rule | PMID
28: Ribose-5-phosphate isomerase | D-Ribose 5-phosphate_C5H11O8P ⇌ D-Ribulose 5-phosphate_C5H11O8P | cytoplasm | 5.3.1.6 | g206607 | -
27: Ribulose-phosphate 3-epimerase | D-Ribulose 5-phosphate_C5H11O8P ⇌ D-Xylulose 5-phosphate_C5H11O8P | cytoplasm | 5.1.3.1 | g50154 | -
30: Transketolase | D-Erythrose 4-phosphate_C4H9O7P + D-Xylulose 5-phosphate_C5H11O8P ⇌ D-Glyceraldehyde 3-phosphate_C3H7O6P + beta-D-Fructose 6-phosphate | cytoplasm | 2.2.1.1 | g197387 or g207951 | -
31: Transaldolase | D-Glyceraldehyde 3-phosphate_C3H7O6P + Sedoheptulose 7-phosphate_C7H15O10P ⇌ D-Erythrose 4-phosphate_C4H9O7P + beta-D-Fructose 6-phosphate | cytoplasm | 2.2.1.2 | g40065 or g209713 | -
29: Transketolase | D-Ribose 5-phosphate_C5H11O8P + D-Xylulose 5-phosphate_C5H11O8P ⇌ D-Glyceraldehyde 3-phosphate_C3H7O6P + Sedoheptulose 7-phosphate_C7H15O10P | cytoplasm | 2.2.1.1 | g197387 or g207951 | -
24: Glucose 6-phosphate 1-dehydrogenase (gsdA) | NADP(+)_C21H28N7O17P3 + alpha-D-Glucose 6-phosphate_C6H13O9P → d-Glucono-1,5-lactone 6-phosphate + NADPH_C21H30N7O17P3 | cytoplasm | 1.1.1.49 | g55633 | -
25: 6-Phosphogluconolactonase | H2O_H2O + d-Glucono-1,5-lactone 6-phosphate → 6-Phospho-D-gluconate_C6H13O10P | cytoplasm | 3.1.1.31 | g206051 | -
26: Phosphogluconate dehydrogenase (decarboxylating) | NADP(+)_C21H28N7O17P3 + 6-Phospho-D-gluconate_C6H13O10P → D-Ribulose 5-phosphate_C5H11O8P + NADPH_C21H30N7O17P3 + CO2_CO2 | cytoplasm | 1.1.1.44 | g178461 | -

Genes: g40065, g209713, g197387, g207951, g206051, g178461, g50154, g206607, g55633